# myosin heavy chain 6/7
KEGG ortholog K17751
Symbol: MYH6_7

Pathways
* cGMP-PKG signaling pathway (map04022)
* Cardiac muscle contraction (map04260)
* Adrenergic signaling in cardiomyocytes (map04261)
* Motor proteins (map04814)
* Cytoskeleton in muscle cells (map04820)
* Thyroid hormone signaling pathway (map04919)
* Hypertrophic cardiomyopathy (map05410)
* Dilated cardiomyopathy (map05414)
* Viral myocarditis (map05416)

Diseases
* Hypertrophic cardiomyopathy (H00292)
* Dilated cardiomyopathy (H00294)
* Atrial septal defect (H00546)
* Distal myopathy (H00594)
* Scapuloperoneal myopathy (H00656)
* Myosin storage myopathy (H00703)
* Sick sinus syndrome (H00729)
* Left ventricular noncompaction (H01216)
* Congenital myopathy (H01810)
* Laing distal myopathy (H01977)

Functional classification
* KEGG Orthology (KO) > Brite Hierarchies > Protein families: signaling and cellular processes > Cytoskeleton proteins
* Cytoskeleton proteins > Eukaryotic cytoskeleton proteins > Actin filaments / Microfilaments > Actin-binding proteins > Myosins

Genes in model organisms
* Homo sapiens (human): MYH6, MYH7
* Mus musculus (house mouse): Myh7, Myh6
* Drosophila melanogaster (fruit fly): Mhc
* Caenorhabditis elegans (nematode): unc-54, myo-5, myo-3, myo-1, myo-2
* Rattus norvegicus (rat): Myh6, Myh7
* Danio rerio (zebrafish): smyhc3, smyhc2, 100329748, 141375018, myh7, smyhc1, myh6, myh7l

References
* Matsuoka R et al. Complete sequence of human cardiac alpha-myosin heavy chain gene and amino acid comparison to other myosins based on structural and functional differences. Am J Med Genet 41:537-47 (1991) PMID:1776652
* Jaenicke T et al. The complete sequence of the human beta-myosin heavy chain gene and a comparative analysis of its product. Genomics 8:194-206 (1990) PMID:2249844
* Berg JS et al. A millennial myosin census. Mol Biol Cell 12:780-94 (2001) doi:10.1091/mbc.12.4.780
